Data on one enzyme class from the literature (BRENDA)
Reaction: (13E)-(15S)-15-hydroxy-9-oxoprosta-10,13-dienoate = (13E)-(15S)-15-hydroxy-9-oxoprosta-11,13-dienoate

Substrates and products:
- (13E)-(15S)-15-Hydroxy-9-oxoprosta-10,13-dien-1-oic acid -> (13E)-(15S)-15-Hydroxy-9-oxoprosta-8[12]13-dien-1-oic acid (i.e. prostaglandin A1); Mus musculus, Homo sapiens, Platyrrhini, Equus caballus, Rattus norvegicus, Sus scrofa, Canis lupus familiaris, Oryctolagus cuniculus, Felis catus, Cavia porcellus, Ovis aries [Polet 1971, Jones 1972a, Jones 1972b, Polet 1975a, Polet 1975b]
- (13E)-(15S)-15-Hydroxy-9-oxoprosta-10,13-dien-1-oic acid -> (13E)-(15S)-15-Hydroxy-9-oxoprosta-8[12]13-dien-1-oic acid (i.e. prostaglandin A1; product: i.e. prostaglandin B1); Felis catus, Rattus norvegicus, Oryctolagus cuniculus [Jones 1970, Polet 1971]
- (13E)-(15S)-15-Hydroxy-9-oxoprosta-10,13-dien-1-oic acid -> (13E)-(15S)-15-Hydroxy-9-oxoprosta-8[12]13-dien-1-oic acid (i.e. prostaglandin A1; product: the product is prostaglandin C1, which is unstable under mild alkaline conditions and isomerizes to prostaglandin B1); Oryctolagus cuniculus, Felis catus, Homo sapiens [Jones 1972a, Ho 1974, Polet 1975a]
- (5Z,13E)-(15S)-15-Hydroxy-9-oxoprosta-5,10,13-trien-1-oic acid -> ? (i.e. prostaglandin A2); Oryctolagus cuniculus, Felis catus [Jones 1972a, Jones 1972b]
- 15-Epiprostaglandin A2 -> ?; Oryctolagus cuniculus, Felis catus [Jones 1972a, Jones 1972b]
- 19-Hydroxyprostaglandin A1 -> ?; Felis catus [Jones 1972a]
- prostaglandin A1 -> ?; Felis catus, Oryctolagus cuniculus [Jones 1972a, Ho 1974, Polet 1975b]

Inhibitors (-):
- 13,14-Dihydroprostaglandin A1; Felis catus [Jones 1972a]
- 5,5'-dithiobis(2-nitrobenzoate); Homo sapiens, Oryctolagus cuniculus, Rattus norvegicus [Polet 1971, Polet 1975a]
- 5,5'-dithiobis(2-nitrobenzoate) (no effect at 1 mM); Oryctolagus cuniculus [Ho 1974]
- iodoacetate; Homo sapiens, Oryctolagus cuniculus [Polet 1975a]
- NEM; Homo sapiens, Oryctolagus cuniculus, Rattus norvegicus [Polet 1971, Polet 1975a, Polet 1975b]
- NEM (1 mM, 90% inhibition); Oryctolagus cuniculus [Ho 1974]
- p-mercuribenzoate; Oryctolagus cuniculus [Polet 1975a]
- Urea (8 M, completely and irreversibly inactivates); Oryctolagus cuniculus [Polet 1975b]

KM:
- 0.025 mM for prostaglandin A1; Felis catus [Jones 1972a]
- 0.04 mM for prostaglandin A1 (in absence of rabbit albumin); Oryctolagus cuniculus [Polet 1975b]
- 0.05 mM for prostaglandin A1 (in presence of rabbit albumin); Oryctolagus cuniculus [Polet 1975b]
- 0.054 mM for prostaglandin A1; Oryctolagus cuniculus [Ho 1974]

Specific activity:
- 0.133 µmol/min/mg; Oryctolagus cuniculus [Polet 1975b]
- 0.139 µmol/min/mg; Oryctolagus cuniculus [Ho 1974]

Source tissue:
- blood plasma; Felis catus, Rattus norvegicus, Oryctolagus cuniculus, Sus scrofa, Canis lupus familiaris [Jones 1970, Polet 1971, Jones 1972a]
- serum; Mus musculus, Homo sapiens, Rattus norvegicus, Oryctolagus cuniculus, Felis catus, Platyrrhini, Equus caballus [Polet 1971, Ho 1974, Polet 1975a, Polet 1975b]

Molecular weight:
- 110000 Da (gel filtration); Oryctolagus cuniculus [Polet 1975b]
- 115000 Da (gel filtration); Oryctolagus cuniculus [Jones 1972b]
- 28000 Da; Oryctolagus cuniculus [Ho 1974]

pH optimum:
- 8-9; Oryctolagus cuniculus, Felis catus [Jones 1972a, Ho 1974]
- 8.5; Felis catus [Jones 1970]
- 9.5-10; Rattus norvegicus [Polet 1971]

pH range:
- 6-10 (pH 6.0: about 30% of maximal activity, pH 10.0: about 35% of maximal activity); Felis catus [Jones 1972a]
- 6-9 (below pH 6 and above pH 9, activity rapidly declines); Oryctolagus cuniculus [Jones 1972b]
- 6.5-10 (pH 6.5: about 35% of maximal activity, pH 9.5-10.0: maximal activity); Rattus norvegicus [Polet 1971]

Temperature optimum:
- 55 °C; Oryctolagus cuniculus [Ho 1974]

Temperature range:
- 30-75 °C (about 30% of maximal activity at 30°C and 75°C); Oryctolagus cuniculus [Ho 1974]

pH stability:
- 2 (4°C, 15 h, enzyme activity in serum is stable); Rattus norvegicus, Oryctolagus cuniculus [Polet 1971]

Thermal stability:
- 50 °C (10 min, denaturation commences above 50°C); Felis catus [Jones 1972a]
- 50 °C (20 min, enzyme activity in plasma is stable); Felis catus [Jones 1970]
- 55 °C (pH 7, 10 min, no denaturation); Oryctolagus cuniculus [Jones 1972b]
- 60 °C (10 min, rather stable at); Oryctolagus cuniculus [Ho 1974]
- 60 °C (3 h, enzyme activity in plasma is stable); Rattus norvegicus, Oryctolagus cuniculus, Felis catus [Polet 1971]
- 62 °C (10 min, complete inactivation); Felis catus [Jones 1972a]
- 65 °C (20 min, inactivation); Oryctolagus cuniculus [Polet 1975b]
- 70 °C; Homo sapiens, Rattus norvegicus, Felis catus [Polet 1971, Jones 1972b, Polet 1975a]
- 70 °C (10 min, 50% loss of activity); Oryctolagus cuniculus [Ho 1974]
- 70 °C (10 min, 90% loss of activity); Oryctolagus cuniculus [Jones 1972b]
- 70 °C (20 min, 50-75% loss of activity); Oryctolagus cuniculus [Polet 1975a]
- 70 °C (20 min, 93% loss of activity); Homo sapiens [Polet 1975a]
- 70 °C (20 min, complete loss of enzyme activity in plasma); Felis catus [Jones 1970]
- 70 °C (20 min, enzyme activity in serum is stable); Rattus norvegicus, Oryctolagus cuniculus, Felis catus [Polet 1971]

Stability:
- 10% loss of activity after dialysis; Homo sapiens, Oryctolagus cuniculus [Polet 1975a]
- 8 M urea completely and irreversibly inactivates; Oryctolagus cuniculus [Polet 1975b]
- loss of activity after pepsin digestion; Homo sapiens, Rattus norvegicus, Oryctolagus cuniculus [Polet 1971, Polet 1975a]

Purification:
- partial; Felis catus, Oryctolagus cuniculus [Jones 1972a, Polet 1975b]

Enzyme: EC 5.3.3.9: prostaglandin-A1 DELTA-isomerase.
Class: Isomerases > Intramolecular oxidoreductases > Transposing C=C bonds
Synonyms: Isomerase, prostaglandin A1DELTA-, Prostaglandin A isomerase, PGA isomerase
Protein:
- Felis catus, Mus musculus, Oryctolagus cuniculus, Rattus norvegicus, Canis lupus familiaris, Sus scrofa, Cavia porcellus, Homo sapiens, no activity in Gallus gallus, Ovis aries [Jones 1970, Polet 1971, Jones 1972a, Jones 1972b, Ho 1974, Polet 1975a, Polet 1975b]
- fetal calf; no activity in Bos taurus [Polet 1971]
- ox; no activity in Bos taurus [Jones 1972a, Polet 1975a]
- weak activity; Equus caballus, Homo sapiens, Platyrrhini [Polet 1971]

References:
[Jones 1970] Jones, R.L. A prostaglandin isomerase in cat plasma (1970), Biochem. J., 119, 64P-65P.
[Polet 1971] Polet, H.; Levine, L. Serum prostaglandin A1 isomerase (1971), Biochem. Biophys. Res. Commun., 45, 1169-1176.
[Jones 1972a] Jones, R.L.; Cammock, S.; Horton, E.W. Partial purification and properties of cat plasma prostaglanin A isomerase (1972), Biochim. Biophys. Acta, 280, 588-601.
[Jones 1972b] Jones, R.L.; Cammock, S. Purification, properties, and biological significance of prostaglandin A isomerase (1972), Adv. Biosci., 9, 61-70.
[Ho 1974] Ho, P.P.K.; Towner, R.D.; Sullivan, H.R. Purification of prostaglandin A isomerase from rabbit serum (1974), Prep. Biochem., 4, 257-271.
[Polet 1975a] Polet, H.; Levine, L. Metabolism of prostaglandins E, A, and C in serum (1975), J. Biol. Chem., 250, 351-357.
[Polet 1975b] Polet, H.; Levine, L. Partial purification and characterization of prostaglandin A isomerase from rabbit serum (1975), Arch. Biochem. Biophys., 168, 96-103.